P-type Ca2+ transporter type 2C
KEGG ortholog K01537
Symbol: ATP2C
EC: 7.2.2.10

Diseases:
Familial benign chronic pemphigus (H00844)

Functional classification:
KEGG Orthology (KO) > Not Included in Pathway or Brite > Unclassified: metabolism > Enzymes with EC numbers
Enzymes > 7. Translocases > 7.2  Catalysing the translocation of inorganic cations > 7.2.2  Linked to the hydrolysis of a nucleoside triphosphate > 7.2.2.10  P-type Ca2+ transporter

Genes in model organisms:
Homo sapiens (human): ATP2C1, ATP2C2
Mus musculus (house mouse): Atp2c1, Atp2c2
Drosophila melanogaster (fruit fly): SPoCk
Caenorhabditis elegans (nematode): pmr-1
Saccharomyces cerevisiae (budding yeast): PMC1, PMR1
Arabidopsis thaliana (thale cress): ECA4, ECA1, ACA1, ACA7, ACA4, ACA9, AT3G22910, ACA11, AT3G63380, ECA2, ACA10, ACA2, ACA8
Bacillus subtilis subsp. subtilis 168: yloB
Rattus norvegicus (rat): Atp2c1, Atp2c2
Danio rerio (zebrafish): atp2c1
Schizosaccharomyces pombe (fission yeast): pmr1, pmc1
Oryza sativa japonica (Japanese rice): 136355753, ACA1, 4328480, 4331984, 4332447, ACA5, 4337647, 4339199, ACA7, ACA8, ACA9, ACA10, 9267724
Synechocystis sp. PCC 6803: cation-transporting ATPase

Cross-references:
COG: COG0474
GO: 0005388
TC: 3.A.3.2

References:
Fairclough RJ et al. Effect of Hailey-Hailey Disease mutations on the function of a new variant of human secretory pathway Ca2+/Mn2+-ATPase (hSPCA1). J Biol Chem 278:24721-30 (2003) doi:10.1074/jbc.M300509200
Xiang M et al. A novel isoform of the secretory pathway Ca2+,Mn(2+)-ATPase, hSPCA2, has unusual properties and is expressed in the brain. J Biol Chem 280:11608-14 (2005) doi:10.1074/jbc.M413116200
